Curated chemical-gene interactions, Comparative Toxicogenomics Database
Organism: Mus musculus

Interactions in context:
- the compound inhibits the reaction [Oxidopamine results in increased secretion of IL1B protein] (PMID 33182332)

Effects on cell and tissue processes:
- the compound inhibits the reaction [Oxidopamine results in increased positive regulation of apoptotic process], in Brain, Astrocytes, Neurons, Cells, Cultured (PMID 33182332)

Compound: anhydrosafflor yellow B (MeSH C000612029)
